MNXR167683: reaction in the MetaNetX namespace

Reaction: (2E,11Z)-octadecadienoyl-CoA + H2O = (R)-3-hydroxy-(11Z)-octadecenoyl-CoA
Mass and charge balanced.
Compounds:
- (2E,11Z)-octadecadienoyl-CoA (MNXM1101925; chebi:76558), C39H62N7O17P3S, charge -4, SMILES CCCCCC/C=C\CCCCCCC/C=C/C(=O)SCCNC(=O)CCNC(=O)[C@H](O)C(C)(C)COP(=O)([O-])OP(=O)([O-])OC[C@H]1O[C@@H](N2C=NC3=C2N=CN=C3N)[C@H](O)[C@@H]1OP(=O)([O-])[O-]
- H2O (WATER; mnx:WATER), H2O, charge 0, SMILES [H]O[H]
- (R)-3-hydroxy-(11Z)-octadecenoyl-CoA (MNXM1101931; chebi:76557), C39H64N7O18P3S, charge -4, SMILES CCCCCC/C=C\CCCCCCC[C@@H](O)CC(=O)SCCNC(=O)CCNC(=O)[C@H](O)C(C)(C)COP(=O)([O-])OP(=O)([O-])OC[C@H]1O[C@@H](N2C=NC3=C2N=CN=C3N)[C@H](O)[C@@H]1OP(=O)([O-])[O-]

The same reaction in each source database:
- Rhea 39687: (R)-3-hydroxy-(11Z)-octadecenoyl-CoA = (2E,11Z)-octadecadienoyl-CoA + H2O
